A KEGG ortholog group

## Reactions catalysed
UDP-D-xylose + G13094 <=> UDP + G13095 (R12244)

## Pathways
Mannose type O-glycan biosynthesis (map00515)
Metabolic pathways (map01100)

## Modules
O-glycan biosynthesis, mannose type (core M3) (M00872)

## Diseases
Muscular dystrophy-dystroglycanopathy type A (H00120)
Muscular dystrophy-dystroglycanopathy (H02307)

## Functional classification
KEGG Orthology (KO) > Brite Hierarchies > Protein families: metabolism > Glycosyltransferases
Enzymes > 2. Transferases > 2.4  Glycosyltransferases > 2.4.2  Pentosyltransferases > 2.4.2.61  this ortholog
Glycosyltransferases > Glycan extension > O-Glycan
Glycosyltransferase reactions [br08203.html] > Xylosyltransferase reactions

The ortholog described above: alpha-dystroglycan beta1,4-xylosyltransferase
KEGG ortholog K21052
Symbol: TMEM5, RXYLT1
EC: 2.4.2.61

## Genes in model organisms
Homo sapiens (human): RXYLT1
Mus musculus (house mouse): Rxylt1
Rattus norvegicus (rat): Rxylt1
Danio rerio (zebrafish): rxylt1

## Cross-references
CAZy: GT110

## References
Manya H et al. The Muscular Dystrophy Gene TMEM5 Encodes a Ribitol beta1,4-Xylosyltransferase Required for the Functional Glycosylation of Dystroglycan. J Biol Chem 291:24618-24627 (2016) doi:10.1074/jbc.M116.751917
